Coordinated regulation of the host NFKB pathway by L
Divergence of Legionella Effectors Reversing Conventional and Unconventional Ubiquitination. Tomoe Kitao, et al. Front Cell Infect Microbiol. 2020;10:448. PMC7472693, Figure 3

The coordinated regulation of the host NF-κB pathway by L. pneumophila effectors via ubiquitin modulation. Upon bacterial infection, the NF-κB family of transcription factors play a central role in controlling the host immune response, such as the production of proinflammatory cytokines, including tumor necrosis factor α (TNFα) and interleukin-1 (IL-1) and the induction of host defense signaling (Li and Verma, ). The inhibitor of NF-κB (IκB) suppresses the activity of NF-κB by binding and preventing nuclear translocation. The NF-κB pathway is mainly mediated by the engagement of host immune receptors that can recognize pathogen-associated molecular pattern molecules of extracellular or intracellular bacteria. One of the downstream pathways in which TNFα-receptor-associated factor 6 (TRAF6) is involved, is modulated by a L. pneumophila effector, MavC. TRAF6 is an E3 ubiquitin ligase that functions with the E2 enzyme hetero-dimer complex UBE2N/UBE2V2 (also known as Ubc13/Uev1A) to induce its auto-polyubiquitination and polyubiquitination of other neighboring proteins via Lys63-linked ubiquitin chains (Wang et al., ). The Lys63-linked ubiquitin chains of TRAF6 serve as docking sites for TGF-β-activated kinase 1 (TAK1)-binding protein 2 (TAB2). TAB1 and TAB2 promote the recruitment of the serine-threonine kinase TAK1 into the complex to activate the pathway. Activated TAK1 phosphorylates IκB kinase β (IKKβ) to promote the proteasomal degradation of IκB, thereby allowing NF-κB nuclear translocation. TRAF6-mediated Lys63-linked ubiquitin chains are associated with the NF-κB essential modifier (NEMO, also known as IKKγ) in the IKKα/IKKβ/NEMO complex and play a crucial role in IKK signaling. TRAF6 also produces free Lys63-linked polyubiquitin chains, which directly activate TAK1 kinase by binding to TAB2. In this scheme, the inhibitory activity of MavC against UBE2N dampens the NF-κB signaling pathway (including many other signaling branches not shown in this figure) by preventing overall Lys63-linked ubiquitination. MvcA, the metaeffector of MavC, can counteract the activity of MavC in the later stage of infection, presumably to restore cellular conditions that optimize bacterial replication. RavD, the other L. pneumophila effector, functions as a DUB, and contributes to negative regulation of NF-κB signaling. The host multi-subunit E3 ligase LUBAC, composed of HOIL-1L, HOIP, and SHARPIN, catalyzes the formation of Met1-linked linear ubiquitin chains. NEMO harbors a Met1 ubiquitin-specific binding domain that is important for NF-κB signaling (Komander et al., ; Rahighi et al., ). RavD, which is similar to OTULIN (Keusekotten et al., ), cleaves LUBAC-assembled linear ubiquitin chains, thereby inhibiting the host NF-κB response.

Possible Homo sapiens genes, matched automatically to the figure's text: TRAF6, UBE2N, UBE2V2, SHARPIN, TAB1
